Quercetin 3-O-malonylglucoside (cpd09269) in ModelSEED biochemistry

formula C24H20O15, charge -2, mass 549.0; SMILES O=C([O-])CC(=O)OC[C@H]1O[C@@H](Oc2c(-c3ccc(O)c(O)c3)oc3cc([O-])cc(O)c3c2=O)[C@H](O)[C@@H](O)[C@@H]1O; InChIKey NBQPHANHNTWDML-UJKBSQBPSA-L

Synonyms: Quercetin 3-O-(6-O-malonyl-beta-D-glucoside); Quercetin-3-O-(6''-malonylglucoside); quercetin 3-O-(6-O-malonyl-beta-D-glucoside); quercetin 3-O-beta-D-(6"-O-malonyl)glucoside; quercetin 3-malonylglucoside

KEGG C12638; MetaCyc CPD-21602; ChEBI 169948

Formed in:
- Malonyl-CoA + Isotrifoliin <=> CoA + Quercetin 3-O-malonylglucoside (rxn04612, EC 2.3.1.116)
- Malonyl-CoA + glucosyl 3-quercetin => CoA + Quercetin 3-O-malonylglucoside (rxn56293)